# natural killer cell receptor 2B4
KEGG ortholog K06582
Symbol: CD244

## Pathways
- IgSF CAM signaling (map04517)
- Natural killer cell mediated cytotoxicity (map04650)

## Diseases
- Rheumatoid arthritis (H00630)

## Functional classification
- KEGG Orthology (KO) > Brite Hierarchies > Protein families: signaling and cellular processes > Cell adhesion molecules
- KEGG Orthology (KO) > Brite Hierarchies > Protein families: signaling and cellular processes > CD molecules
- Cell adhesion molecules > Immunoglobulin superfamily > SLAM/CD2 family
- CD molecules > Proteins

## Genes in model organisms
- Homo sapiens (human): CD244
- Mus musculus (house mouse): Cd244a
- Rattus norvegicus (rat): Cd244l1

## References
- Nakajima H et al. Activating interactions in human NK cell recognition: the role of 2B4-CD48.
